Organism: Streptococcus pyogenes serotype M5 (strain Manfredo)

Sub-pathway: 5-amino-1-(5-phospho-D-ribosyl)imidazole from N(2)-formyl-N(1)-(5-phospho-D-ribosyl)glycinamide
Step 2 of 2: Phosphoribosylformylglycinamidine cyclo-ligase, gene purM (SpyM50024), UniProt A2RBZ5, EC 6.3.3.1
  2-formamido-N(1)-(5-O-phospho-beta-D-ribosyl)acetamidine + ATP = 5-amino-1-(5-phospho-beta-D-ribosyl)imidazole + ADP + phosphate + H(+) [RHEA:23032]
  Location: Cytoplasm
  Evidence for the pathway: by sequence model

Pathway: IMP biosynthesis via de novo pathway (purine metabolism) in Streptococcus pyogenes serotype M5 (strain Manfredo).
